Organism: Rhizobium etli (strain CIAT 652)

Member: Glycogen synthase, gene glgA (RHECIAT_CH0003864), UniProt B3Q001, EC 2.4.1.21
  [(1->4)-alpha-D-glucosyl](n) + ADP-alpha-D-glucose = [(1->4)-alpha-D-glucosyl](n+1) + ADP + H(+) [RHEA:18189]
  Evidence for the pathway: by sequence model
Member: Glucose-1-phosphate adenylyltransferase, gene glgC (RHECIAT_CH0003863), UniProt B3Q000, EC 2.7.7.27
  alpha-D-glucose 1-phosphate + ATP + H(+) = ADP-alpha-D-glucose + diphosphate [RHEA:12120]
  Function: Involved in the biosynthesis of ADP-glucose, a building block required for the elongation reactions to produce glycogen. Catalyzes the reaction between ATP and alpha-D-glucose 1-phosphate (G1P) to produce pyrophosphate and ADP-Glc.
  Evidence for the pathway: by sequence model

Pathway: glycogen biosynthesis (glycan biosynthesis) in Rhizobium etli (strain CIAT 652).
